Dual nature of Myc induced DDR
Two sides of the Myc-induced DNA damage response: from tumor suppression to tumor maintenance. Stefano Campaner, et al. Cell Div. 2012;7:6-6. PMC3310713, F3

Dual nature of Myc induced DDR. Tumor promoting DDR: Myc engages the replication checkpoint pathway (ATR/CHK1) to allow robust cellular proliferation and avoid cytotoxic DNA damage accumulation. Tumor suppressive DDR: Myc induced DNA damage response triggers tumor suppressive pathways that act as a barrier to malignant transformation.

Automatic matches of the figure's words to Homo sapiens gene names (unchecked): MYC, ATR, ATM
